Type: protein
Organism: Homo sapiens

Curated causal relations that act on it:
- SIRT1 (NAD-dependent protein deacetylase sirtuin-1) increases the expression of [this protein] by transcriptional regulation (indirect).
  Evidence (PMID 21337390; Homo sapiens): The inhibition of SIRT1 by siRNA induced OA-like gene expression changes, namely the significant down-regulation of aggrecan and up-regulation of COL10A1 and ADAMTS-5.
- ADAMTS4 (A disintegrin and metalloproteinase with thrombospondin motifs 4) destabilizes [this protein] by cleavage at Glu392 (PRNITEGeARGSVIL).
  Evidence (PMID 9202061; Homo sapiens): Aggrecan Degradation in Human Cartilage Evidence for both Matrix Metalloproteinase and Aggrecanase Activity in Normal, Osteoarthritic, and Rheumatoid Joints Stromelysin-1 (MMP-3), as well as other MMPs, cleave aggrecan in the interglobular domain between Asn341 and Phe342 to generate a G1 fragment with the COOH terminus VDIPEN341 (11–13). This fragment has been isolated and identified by NH2-terminal sequence analysis from human OA cartilage (11). A second proteolytic activity identified as "aggrecanase" also cleaves aggrecan in the interglobular domain, but between Glu373 and Ala374 (19–24), generating a G1 fragment with a COOH terminus of NITEGE373
- ADAMTS5 (A disintegrin and metalloproteinase with thrombospondin motifs 5) destabilizes [this protein] by cleavage at Glu392 (PRNITEGeARGSVIL).
  Evidence (PMID 9202061; Homo sapiens): Aggrecan Degradation in Human Cartilage Evidence for both Matrix Metalloproteinase and Aggrecanase Activity in Normal, Osteoarthritic, and Rheumatoid Joints Stromelysin-1 (MMP-3), as well as other MMPs, cleave aggrecan in the interglobular domain between Asn341 and Phe342 to generate a G1 fragment with the COOH terminus VDIPEN341 (11–13). This fragment has been isolated and identified by NH2-terminal sequence analysis from human OA cartilage (11). A second proteolytic activity identified as "aggrecanase" also cleaves aggrecan in the interglobular domain, but between Glu373 and Ala374 (19–24), generating a G1 fragment with a COOH terminus of NITEGE374
- MMP19 (Matrix metalloproteinase-19) destabilizes [this protein] by cleavage at Asn360 (DFVDIPEnFFGVGGE).
  Evidence (PMID 10922468; in vitro): Matrix metalloproteinases 19 and 20 cleave aggrecan and cartilage oligomeric matrix protein (COMP) It has been suggested that MMPs play a role in the hydrolysis of COMP and, therefore, compromise the integrity of the cartilage ECM structure leading to the ultimate loss of joint function
  Evidence (PMID 10922468; in vitro): Matrix metalloproteinases 19 and 20 cleave aggrecan and cartilage oligomeric matrix protein (COMP) In this study we investigated the ability of MMP-19 and MMP-20 to cleave two of the macromolecules characterising the cartilage ECM, namely aggrecan and the cartilage oligomeric matrix protein (COMP). Both MMPs hydrolysed aggrecan efficiently at the well-described MMP cleavage site between residues Asn(341) and Phe(342), as shown by Western blotting using neo-epitope antibodies. Furthermore, the two enzymes cleaved COMP in a distinctive manner, generating a major proteolytic product of 60 kDa. Our results suggest that MMP-19 may participate in the degradation of aggrecan and COMP in arthritic disease, whereas MMP-20, due to its unique expression pattern, may primarily be involved in the turnover of these molecules during tooth development.
- MMP20 (Matrix metalloproteinase-20) destabilizes [this protein] by cleavage at Asn360 (DFVDIPEnFFGVGGE).
  Evidence (PMID 10922468; in vitro): Matrix metalloproteinases 19 and 20 cleave aggrecan and cartilage oligomeric matrix protein (COMP) In this study we investigated the ability of MMP-19 and MMP-20 to cleave two of the macromolecules characterising the cartilage ECM, namely aggrecan and the cartilage oligomeric matrix protein (COMP). Both MMPs hydrolysed aggrecan efficiently at the well-described MMP cleavage site between residues Asn(341) and Phe(342), as shown by Western blotting using neo-epitope antibodies. Furthermore, the two enzymes cleaved COMP in a distinctive manner, generating a major proteolytic product of 60 kDa. Our results suggest that MMP-19 may participate in the degradation of aggrecan and COMP in arthritic disease, whereas MMP-20, due to its unique expression pattern, may primarily be involved in the turnover of these molecules during tooth development.
  Evidence (PMID 10922468; in vitro): Matrix metalloproteinases 19 and 20 cleave aggrecan and cartilage oligomeric matrix protein (COMP) It has been suggested that MMPs play a role in the hydrolysis of COMP and, therefore, compromise the integrity of the cartilage ECM structure leading to the ultimate loss of joint function
- MMP3 (Stromelysin-1) destabilizes [this protein] by cleavage at Asn360 (DFVDIPEnFFGVGGE).
  Evidence (PMID 9202061; Homo sapiens, cartilage): Aggrecan Degradation in Human Cartilage Evidence for both Matrix Metalloproteinase and Aggrecanase Activity in Normal, Osteoarthritic, and Rheumatoid Joints Stromelysin-1 (MMP-3), as well as other MMPs, cleave aggrecan in the interglobular domain between Asn341 and Phe342 to generate a G1 fragment with the COOH terminus VDIPEN341 (11–13). This fragment has been isolated and identified by NH2-terminal sequence analysis from human OA cartilage (11). A second proteolytic activity identified as "aggrecanase" also cleaves aggrecan in the interglobular domain, but between Glu373 and Ala374 (19–24), generating a G1 fragment with a COOH terminus of NITEGE374

Regulated entity: ACAN
Identifier: P16112
Protein name: Aggrecan core protein